SSPN: pathway-derived functional interactions
Reactome functional interaction network. Organism: Homo sapiens.

SSPN is functionally linked, without direction, to [same complex, shared input] AGRN, DAG1, DMD, DTNA, DTNB, HSPG2, LAMA1, LAMA2, LAMB1, LAMC1, SGCA, SGCB, SGCD, SGCE, SGCZ, SNTA1, SNTB1, SNTB2, SNTG2, UTRN.
SSPN is functionally linked, without direction, to [same complex] SGCG.